Relations of Homo sapiens GNA14 in NCI Pathway Interaction Database, through Pathway Commons
The pairs below are inferred automatically from reactions and complexes. Any citations are for those, not for the pair itself.

GNA14 catalyses a step that follows the step catalysed by PIP5K1A [PMID 1319997, 1333955, 1644792, 2550068, 2558572, 2841328 and 37 more].